# toll like
Organism: Homo sapiens
Source: Almen2009, functional category of intercellular communication
Parent category: receptor

Members (8):
CD180, TLR1, TLR10, TLR2, TLR3, TLR4, TLR6, TLR7